MNXR122160: 1,2-dehydroreticuline synthase

Reaction: (S)-reticuline (MNXM1059) + a reduced flavin (MNXM728238) + O2 (MNXM735438) = 1,2-dehydroreticuline (MNXM3351) + an oxidized flavin (MNXM729100) + 2 H2O (WATER)
Not balanced or not checked.
Compounds:
- (S)-reticuline (MNXM1059; chebi:57873), C19H24NO4, charge 1, SMILES COC1=CC2=C(C=C1O)[C@H](CC1=CC(O)=C(OC)C=C1)[NH+](C)CC2
- a reduced flavin (MNXM728238; chebi:62787), C12H11N4O2*, charge 0, SMILES [*]N1C2=CC(C)=C(C)C=C2NC2=C1NC(=O)NC2=O
- O2 (MNXM735438; chebi:15379), O2, charge 0, SMILES O=O
- 1,2-dehydroreticuline (MNXM3351; chebi:18363), C19H22NO4, charge 1, SMILES COC1=CC2=C(C=C1O)C(CC1=CC(O)=C(OC)C=C1)=[N+](C)CC2
- an oxidized flavin (MNXM729100; chebi:60531), C12H8N4O2*, charge -1, SMILES [*]N1C2=CC(C)=C(C)C=C2N=C2C(=O)[N-]C(=O)N=C21
- H2O (WATER; mnx:WATER), H2O, charge 0, SMILES [H]O[H]
EC numbers: 1.14.19.54 (1,2-dehydroreticuline synthase)

The same reaction in each source database:
- MetaCyc RXN-8142: (S)-reticuline + dioxygen + a reduced [NADPH-hemoprotein reductase] => 1,2-dehydroreticuline + 2 H2O + an oxidized [NADPH-hemoprotein reductase]
